L-dopa degradation

Organism: Homo sapiens
Source: HumanCyc (Pathway Commons 12) PWY-6334

General Background The major pathway of L-dopa metabolism involves its role as a precursor metabolite in the biosynthesis of the catecholamines dopamine, noradrenaline and adrenaline (see pathway catecholamine biosynthesis). The pathway shown here is a relatively minor catabolic pathway for L-dopa that has been demonstrated in rat liver. It involves methylation of L-dopa to 3-O-methyldopa and final conversion to cpd-11831 (vanillactate) which is excreted in urine (PMID 14789, 28856) . Early studies also described 3-O-methyldopa as a quantitatively minor precursor of L-dopa (not shown), although details of this O-demethylation reaction remain to be established and data suggested that it does not occur in liver ( (PMID 14789) and in (PMID 716472)). L-dopa is used as a pro-drug for dopamine in the therapy of central nervous system disorders such as Parkinson's disease because dopamine cannot cross the blood-brain barrier. Because L-dopa is decarboxylated to dopamine in peripheral tissues by aromatic L-amino acid decarboxylase (dopa decarboxylase) and can also be methylated to 3-O-methyldopa by catechol-O-methyltransferase, combination therapies with L-dopa and inhibitors of these enzymes are used (reviewed in (PMID 19407449, 17894650, 19231266)). About This Pathway The degradation of L-dopa has been studied in rat liver homogenates (PMID 14789)] and in a rat liver mitochondrial fraction (PMID 28856). Urinary metabolites have been analyzed after L-dopa administration to rats (PMID 716472). The catabolism of L-dopa is initiated by monomer-15100 EC 2.1.1.6 which methylates L-dopa in a S-adenosyl-L-methionine-dependent reaction. The 3-O-methyldopa formed is transaminated to cpd-11830 (vanilpyruvate). The identity of the transaminase was suggested to be cplx-7914 EC 2.6.1.5 (PMID 14789), although this remains to be confirmed. Unlike L-dopa, 3-O-methyldopa is not easily decarboxylated, so the equilibrium is shifted to cpd-11830 formation (PMID 28856). cpd-11830 undergoes NADH-dependent reduction to cpd-11831 (vanillactate) predominantly by aromatic α-keto acid reductase, and also by lactate dehydrogenase (PMID 28856). It was also suggested that cpd-11830 may be oxidatively decarboxylated to cpd-7651 as evidenced by identification of a small amount of this compound by thin layer chromatography (PMID 14789). Analysis of urinary excretion patterns of L-dopa metabolites also suggested this reaction (PMID 716472). In humans, the urinary metabolite N-acetyl-vanilalanine was identified in a patient with aromatic L-amino acid decarboxylase deficiency. This metabolite was postulated to be derived from 3-O-methyldopa (vanilalanine) by acetylation (PMID 16288991) (not shown).
Evidence (PubMed): 28856, 14789

Steps in order:

Reaction 1: L-dopa + S-adenosyl-L-methionine → 3-O-methyldopa + S-adenosyl-L-homocysteine + H+
Reaction: S-adenosyl-L-methionine + L-dopa => S-adenosyl-L-homocysteine + H+ + 3-O-methyldopa
Compartment: cytosol
Enzyme or catalyst: catechol O-methyltransferase, membrane-bound form (COMT) [membrane] (EC 2.1.1.6)
Followed by: step 2

Reaction 2: 3-O-methyldopa + 2-oxoglutarate + H+ ↔ 3-methoxy-4-hydroxyphenylpyruvate + L-glutamate
Reaction: H+ + 3-O-methyldopa + 2-oxoglutarate => glt + 3-methoxy-4-hydroxyphenylpyruvate
Compartment: cytosol
Where:
  3-methoxy-4-hydroxyphenylpyruvate = Vanilpyruvic acid
Followed by: step 3, step 4

Reaction 3: 3-methoxy-4-hydroxyphenylpyruvate + NADH + H+ ↔ 3-methoxy-4-hydroxyphenyllactate + NAD+
Reaction: 3-methoxy-4-hydroxyphenylpyruvate + NADH + H+ => 3-methoxy-4-hydroxyphenyllactate + NAD+
Compartment: cytosol
Where:
  3-methoxy-4-hydroxyphenyllactate = Vanillactic acid

Reaction 4: 3-methoxy-4-hydroxyphenylpyruvate → homovanillate
Reaction: 3-methoxy-4-hydroxyphenylpyruvate => homovanillate
Compartment: cytosol
Where:
  homovanillate = homovanillic acid

Genes (1): COMT